HIF3A (hypoxia inducible factor 3, alpha subunit)
Signalling relations curated in SPIKE. Organism: Homo sapiens.

- Member of: HIF alpha (family)